DNA supercoiling differences in bacteria result from disparate DNA gyrase activation by polyamines
DNA supercoiling differences in bacteria result from disparate DNA gyrase activation by polyamines. Alexandre Duprey, et al. PLoS Genet. 2020 Oct;16(10):e1009085. PMC7598504, F1

Black and gray arrows represent biochemical reactions carried out by the protein(s) indicated next to them. Black letters indicate proteins investigated in this work, gray letters indicate other proteins related to putrescine abundance. Some intermediate metabolites are omitted for clarity. Blue arrows denote changes in the expression of genes mediating putrescine import, export, biosynthesis or degradation resulting from growth of S. Typhimurium in different Mg2+ concentrations as measured by the RNA-seq experiment discussed below (). Bold blue arrows denote pathways upregulated during growth in 10 mM Mg2+ compared to 0.8 mM Mg2+. Slim light blue arrows denote pathways downregulated during growth in 10 mM Mg2+ compared to 0.8 mM Mg2+. *: the PuuABCD pathway is present in E. coli but not in S. Typhimurium.

Automatic matches of the figure's words to Homo sapiens gene names (unchecked): NAGS, ARG1, POTED, OAT
